Possible underlying mechanism of PAR4 signaling
Protease Activated Receptor 4 as a Novel Modulator of Regulatory T Cell Function. Qi Peng, et al. Front Immunol. 2019;10:1311. PMC6591367, F7

Possible underlying mechanism of PAR4 signaling. PAR4 activation may directly activate PI3K/AKT pathway, which then upregulates the activity of the downstream effector mTOR and downregulates the activities of Foxo1 and PTEN, and subsequently controls the expression of Foxp3, CD25, and CD62L. However, accumulation of excessive proteases at the sites of inflammation may overregulate PAR4 signaling on various cell types including Tregs, which then reduces function, stability, and mobility of Tregs. Moreover, PAR4 activation may also negatively control adenosine pathway. Once removing PAR4 signaling, the negative regulator, these Tregs possess “super” capacity with a Foxp3high CD25high CD62Lhigh phenotype and are able to induce immune tolerance.

Possible Homo sapiens genes, matched automatically to the figure's text: CD28, PTEN, FOXO1, MTOR, FOXP3
